biotin biosynthesis from 8-amino-7-oxononanoate I

Organisms with evidence: Arabidopsis thaliana
Source: PlantCyc 17.0

Identifier: PWY0-1507
Pathway class: Biotin Biosynthesis
Linked pathways: L-alanine -> L-alanine biosynthesis II -> L-alanine biosynthesis III
References: PMID 11706201, 15012185, 8676868, 11322938, 8223585, 8680961, 9428635, 12714594, 12644697, 0009501126, 9920791, 16299174

Summary:
General information: biotin is a water soluble, heterocyclic cofactor for a small number of enzymes that facilitate the transfer of CO2 during carboxylation, decarboxylation and transcarboxylation reactions involved in fatty acid and carbohydrate metabolism [PMID 11706201, 15012185]. The biotin-requiring enzymes identified so far (including acetyl-CoA carboxylase, CPLX-6021, propionyl-CoA carboxylase, and pyruvate carboxylase) play essential roles in cell metabolism [PMID 8676868]. Biotin may also have functions in metabolism other than its mere catalytic role as an enzyme cofactor. It has been shown that biotin also carries out non-catalytic functions in the expression of methylcrotonyl-CoA carboxylase in Arabidopsis biotin-auxotroph mutants, by modulating and regulating gene expression [PMID 12644697]. Biotin biosynthesis is found in plants, bacteria (see BIOTIN-SYNTHESIS-PWY) and certain fungi. Although animals and most fungi cannot synthesize their own biotin, a daily intake is required for normal growth and development [PMID 11322938]. The biotin biosynthetic pathway has been explored in detail in bacteria (BIOTIN-SYNTHESIS-PWY). The ongoing success in sequencing whole genomes from other organisms has provided evidence that the general steps in bacterial biotin synthesis are conserved in plants [PMID 11322938]. About this pathway: The biotin pathway has been investigated using biotin-auxotroph mutants of bacteria and Arabidopsis thaliana. In Arabidopsis it could be shown that two enzymes correspond to certain mutations bio1 which has been shown to encode the biotin biosynthetic enzyme 7, 8-diaminopelargonic acid aminotransferase [PMID 8676868] and bio2 which encodes for the biotin synthase [PMID 8680961]. Biotin synthase is regarded as a key enzyme of the pathway. Despite of extensive studies the catalytic mechanism of this last step remains enigmatic and all the components involved in the reaction are not known yet. The reaction involves the insertion of a sulfur atom between the C 6 and C 9 of the imidazolidone ring of dethiobiotin and requires S-adenosyl-methionine (AdoMet) and a physiological reduction system to assemble the thiophene ring of biotin [PMID 0009501126]. During the reaction a radical species is generated by the reductive cleavage of AdoMet to introduce sulfur into dethiobiotin [PMID 11322938, 12714594]. The source of the sulfur in plants is not yet established but it has been proposed that biotin synthase itself may act as immediate sulfur donor hence proposing that biotin synthase is a reactant as well as a catalyst [PMID 9920791]. However, the biotin synthase activity could be clearly demonstrated in Arabidopsis utilizing the synthase and accessory proteins from E. coli [PMID 11706201]. It has been shown that mitochondrial components are necessary for the function of the enzyme, acting similar to the flavodoxin reduction system found in E. coli. The mitochondrial components identified were adrenodoxin, adrenodoxin reductase and cystein desulfurase (Nfs1) which proved to be essential for the plant biotin synthase reaction and accommodates the cellular location of the enzyme [PMID 12714594]. While the plant pathway is very similar to the bacterial one, a stable intermediate (9-mercaptodethiobiotin) was identified from cell cultures of lavender which differs from the pathway found in bacterial cells [PMID 8223585]. This compound is involved in the last step in biotin biosynthesis. The reaction, catalyzed by biotin synthase, is very complex and not yet fully understood. Furthermore, biotin synthase is the only enzyme of the pathway which has been investigated in plants on the molecular level [PMID 8680961, 9428635, 11706201, 12714594]. The enzyme catalyzing the first committed step of the biotin biosynthesis, i.e. 8-amino-7-oxononanoate synthase (AtbioF) is localised in the cytosol and not in the mitochondrium as is the last enzyme of the pathway biotin synthase. That strongly indicates that this pathway is compartimentalized which is also in contrast to the bacterial variant [PMID 16299174]. This complex spatial organization of biotin metabolism is comparable to the tetrahydrofolate biosynthesis (tetrahydrofolate biosynthesis II), another vitamin synthesized only by plants and microorganisms.

Steps:
1. S-adenosyl-L-methionine + (8S)-8-amino-7-oxononanoate <=> S-adenosyl-4-methylsulfanyl-2-oxobutanoate + (7R,8S)-diaminononanoate (EC 2.6.1.62; DAPASYN-RXN)
   enzyme: adenosylmethionine-8-amino-7-oxononanoate transaminase [Arabidopsis thaliana], encoded by BIO1 (AT5G57590); evidence: PMID 2909401, 8676868, 17993549. Note: An embryo-lethal mutant of Arabidopsis thaliana, referred to as bio1, can be rescued by the addition of biotin and dethiobiotin to arrested embryos. The biotin-auxotroph plants produced phenotypically normal seeds with fertile flowers when treated with biotin in vitro as well as when grown in soil. It has been shown that bio1 embryos contain virtually no biotin indicating a biochemical defect in biotin synthesis rather than a developmental arrest in embryonic lethals. The fact that arrested embryos could be rescued by biotin, dethiobiotin and 7,8-diaminopelargonic acid (DAPA) but not by 7-keto-8-aminopelargonic acid (KAPA) points to a metabolic block prior to the conversion of DAPA to dethiobiotin. The mutant is therefore defective in the 7,8-diaminopelargonic acid aminotransferase. This enzyme is actually encoded by a bi-functional BIO1-BIO3 locus that has two genes required for two sequential steps in the biotin biosynthesis pathway.
2. (7R,8S)-diaminononanoate + CO2 + ATP => dethiobiotin + phosphate + ADP + 3 H+ (EC 6.3.3.3; DETHIOBIOTIN-SYN-RXN)
   no enzyme is linked to this step in the database
3. S-adenosyl-L-methionine + a sulfurated [sulfur carrier] + dethiobiotin + 2 reduced [2Fe-2S] ferredoxin + H+ => an unsulfurated [sulfur carrier] + 4,5-secobiotin + 5'-deoxyadenosine + L-methionine + 2 oxidized [2Fe-2S] ferredoxin (RXN-17472)
   no enzyme is linked to this step in the database
4. S-adenosyl-L-methionine + 4,5-secobiotin => biotin + 5'-deoxyadenosine + L-methionine + H+ (RXN-17473)
   no enzyme is linked to this step in the database

Genes (1): BIO1
